EC 2.4.1.196: nicotinate glucosyltransferase

Reaction catalysed:
- nicotinate + UDP-alpha-D-glucose = N-(beta-D-glucosyl)nicotinate + UDP
Class: Transferases (EC 2.-.-.-) > Glycosyltransferases (EC 2.4.-.-) > Hexosyltransferases (EC 2.4.1.-)
Rhea reactions: nicotinate + UDP-alpha-D-glucose = N-(beta-D-glucosyl)nicotinate + UDP (RHEA:19437)
